BEM4 (SGD:S000006082)
Organism: Saccharomyces cerevisiae S288C
Type: Gene Ontology causal activity model

Annotated activities:
- BEM4 has no recorded molecular function [GO_REF:0000015]
- BEM4 acts in establishment of cell polarity [PMID 8754839]
- BEM4 acts in Rho protein signal transduction [PMID 8754839]
Other statements:
- BEM4 (located in cytoplasm) [PMID 14562095]
- BEM4 (located in nucleus) [PMID 14562095]